4-oxalomesaconate hydratase
EC 4.2.1.83
Class: Lyases > Carbon-oxygen lyases > Hydro-lyases
Systematic name: (1E,3E)-4-hydroxybuta-1,3-diene-1,2,4-tricarboxylate 1,2-hydro-lyase (2-hydroxy-4-oxobutane-1,2,4-tricarboxylate-forming)
Also called: 4-oxalmesaconate hydratase; 4-carboxy-2-oxohexenedioate hydratase; 4-carboxy-2-oxobutane-1,2,4-tricarboxylate 2,3-hydro-lyase; oxalmesaconate hydratase; gamma-oxalmesaconate hydratase; 2-hydroxy-4-oxobutane-1,2,4-tricarboxylate 2,3-hydro-lyase; LigJ; GalB

[Reaction]
2-hydroxy-4-oxobutane-1,2,4-tricarboxylate = (1E,3E)-4-hydroxybuta-1,3-diene-1,2,4-tricarboxylate + H2O

[Reactions in KEGG]
4-Carboxy-4-hydroxy-2-oxoadipate <=> (1E)-4-Oxobut-1-ene-1,2,4-tricarboxylate + H2O (R04478)

[Substrates]
2-hydroxy-4-oxobutane-1,2,4-tricarboxylate

[Products]
(1E,3E)-4-hydroxybuta-1,3-diene-1,2,4-tricarboxylate; H2O

[Pathways]
Benzoate degradation (map00362)
Metabolic pathways (map01100)
Microbial metabolism in diverse environments (map01120)

[Comment]
This enzyme participates in the degradation of 3,4-dihydroxybenzoate (via the meta-cleavage pathway), syringate and 3,4,5-trihydroxybenzoate, catalysing the reaction in the opposite direction [1-3]. It accepts the enol-form of 4-oxalomesaconate, 2-hydroxy-4-carboxy-hexa-2,4-dienedioate [4].

[Orthologs]
4-oxalomesaconate hydratase (galB, K16515)
4-oxalmesaconate hydratase (ligJ, K10220)

[History]
EC 4.2.1.83 created 1986, modified 2011

[References]
Maruyama K. Enzymes responsible for degradation of 4-oxalmesaconic acid in Pseudomonas ochraceae. J Biochem 93:567-74 (1983) PMID:6841354
Maruyama K. Purification and properties of gamma-oxalomesaconate hydratase from Pseudomonas ochraceae grown with phthalate. Biochem Biophys Res Commun 128:271-7 (1985) PMID:3985968
Hara H et al. The 4-oxalomesaconate hydratase gene, involved in the protocatechuate 4,5-cleavage pathway, is essential to vanillate and syringate degradation in Sphingomonas paucimobilis SYK-6. J Bacteriol 182:6950-7 (2000) PMID:11092855
Nogales J et al. Unravelling the gallic acid degradation pathway in bacteria: the gal cluster from Pseudomonas putida. Mol Microbiol 79:359-74 (2011) PMID:21219457
